Reaction: hhIYD-FMN + 4-Hydroxy-3-iodobenzonitrile <-> Enzyme-ligand complex (SABIO-RK)

Haliscomenobacter hydrossis: iodotyrosine deiodinase (EC 1.21.1.1), IYD (F4KU78). Source: Active Site Binding Is Not Sufficient for Reductive Deiodination by Iodotyrosine Deiodinase (PMID 28157283).
  - hhIYD-FMN + 4-Hydroxy-3-iodobenzonitrile => Enzyme-ligand complex